MNXR195842: R05406

Reaction: 5-Chloro-2-hydroxymuconic semialdehyde + H(+) = 4-chlorocatechol + O2
Mass and charge balanced.
Compounds:
- 5-Chloro-2-hydroxymuconic semialdehyde (MNXM1369292; seedM:cpd04364), C6H4ClO4, charge -1, SMILES O=CC(Cl)C=CC(=O)C(=O)[O-]
- H(+) (MNXM1; mnx:PROTON), H, charge 1, SMILES [H+]
- 4-chlorocatechol (MNXM2332; chebi:27772), C6H5ClO2, charge 0, SMILES OC1=C(O)C=C(Cl)C=C1
- O2 (MNXM735438; chebi:15379), O2, charge 0, SMILES O=O
EC numbers: 1.13.11.2 (catechol 2,3-dioxygenase)

The same reaction in each source database:
- ModelSEED rxn03706 (R05406): O2 + 4-Chlorocatechol = H+ + 5-Chloro-2-hydroxymuconic semialdehyde
